Organism: Bos taurus
Type: enzyme
EC: 3.4.21.-
General function: Involved in calcium ion binding
Specific function: Extracellular matrix serine protease that plays a role in layering of neurons in the cerebral cortex and cerebellum. Regulates microtubule function in neurons and neuronal migration. Affects migration of sympathetic preganglionic neurons in the spinal cord, where it seems to act as a barrier to neuronal migration. Enzymatic activity is important for the modulation of cell adhesion. Binding to the extracellular domains of lipoprotein receptors VLDLR and LRP8/APOER2 induces tyrosine phosphorylation of DAB1 and modulation of TAU phosphorylation (By similarity).

Associated metabolites
L-Tyrosine

Protein: Reelin (gene RELN, UniProt Q9N117, BMDBP01234)